Squalene
Mus musculus, Comparative Toxicogenomics Database, MeSH D013185

Effects on cell and tissue processes:
- [NB 598 results in decreased positive regulation of cholesterol biosynthetic process] which results in increased abundance of Squalene (PMID 16330322)
- [Ro 48-8071 results in decreased positive regulation of cholesterol biosynthetic process] which results in increased abundance of Squalene (PMID 16330322)
